MIBiG BGC0002520: quinolidomicin A

Organism: Micromonospora sp. (NCBI taxon 1876)
Biosynthetic class: PKS
Locus: LC572270.1, positions 1-231984. Evidence linking the locus to the compound: Heterologous expression
Annotation: completeness unknown, quality questionable.

Compounds
quinolidomicin A: SMILES C[C@H]1CCCC[C@@H](C[C@@H](C[C@@H](OC(=O)C[C@]2(C[C@@H]([C@@H]([C@H](O2)[C@H]([C@@H]([C@H](/C=C\C=C(\[C@H]([C@@H]([C@@H](C[C@H]([C@H](CC[C@@H](C[C@H](C[C@@H](/C=C/C=C\C[C@H](CC(=O)C[C@H](/C=C/C=C\C=C/C[C@@H](C[C@@H](CC1)O)O)O)O)O)O)O)C)O)O)C)O)/C)C)O)C)C)O)O)/C=C/C=C/[C@H](C)CC[C@H](C3=C(C(=O)C=C(C3=O)O)SC)OC)O)O; bioactivity: cytotoxic at 25.0 nanomolar; database ids npatlas:NPA020601

Genes, in cluster order
BCK51617.1 (339 aa, + strand): putative glycosyltransferase. predicted role: biosynthetic, additional; domains Glyco_tran_28_C
BCK51618.1 (596 aa, - strand): putative von Willebrand factor type A
BCK51619.1 (432 aa, - strand): putative serine/threonine protein kinase. predicted role: regulatory; domains Pkinase
BCK51620.1 (186 aa, - strand): putative reductase
BCK51621.1 (312 aa, - strand): putative rifN AHBA kinase. predicted role: other
BCK51622.1 (117 aa, - strand): hypothetical protein
BCK51623.1 (143 aa, - strand): putative 3-dehydroquinate dehydratase
BCK51624.1 (387 aa, + strand): putative glutamine-scyllo-inositol transaminase. predicted role: biosynthetic; domain order Aminotran_1_2
BCK51625.1 (376 aa, + strand): putative oxidoreductase domain protein. predicted role: biosynthetic, additional
BCK51626.1 (231 aa, + strand): NapH phosphatase. predicted role: biosynthetic, additional
BCK51627.1 (123 aa, - strand): hypothetical protein
BCK51628.1 (919 aa, - strand): non-ribosomal peptide synthetase. predicted role: biosynthetic; domain order AMP-binding - PCP
BCK51629.1 (1227 aa, - strand): non-ribosomal peptide synthetase. predicted role: biosynthetic; domain order AMP-binding - PCP - Condensation_LCL
BCK51630.1 (396 aa, + strand): hypothetical protein
BCK51631.1 (345 aa, - strand): putative 3-dehydroquinate synthase. predicted role: biosynthetic; domains Fe-ADH, DHQ_synthase
BCK51632.1 (269 aa, - strand): hypothetical protein
BCK51633.1 (4961 aa, + strand): modular polyketide synthase. predicted role: biosynthetic; domain order CAL_domain - PKS_PP - PKS_KS(Modular-KS) - PKS_AT - PKS_DH - PKS_KR - PKS_PP - PKS_KS(Modular-KS) - PKS_AT - PKS_DH - PKS_ER - PKS_KR - ACP - PKS_Docking_Cterm
BCK51634.1 (520 aa, + strand): putative monooxygenase FAD-binding. predicted role: biosynthetic, additional
BCK51635.1 (295 aa, + strand): putative methyltransferase. predicted role: biosynthetic, additional; domain order oMT
BCK51636.1 (253 aa, - strand): pteH thioesterase. predicted role: biosynthetic, additional; domain order Thioesterase
BCK51637.1 (1854 aa, + strand): modular modular polyketide synthase. predicted role: biosynthetic; domain order PKS_Docking_Nterm - PKS_KS(Modular-KS) - PKS_AT - PKS_DH - PKS_KR - PKS_PP - PKS_Docking_Cterm
BCK51638.1 (6416 aa, + strand): modular polyketide synthase. predicted role: biosynthetic; domain order PKS_Docking_Nterm - PKS_KS(Modular-KS) - PKS_AT - PKS_DH - PKS_KR - PKS_PP - PKS_KS(Modular-KS) - PKS_AT - PKS_KR - PKS_PP - PKS_KS(Modular-KS) - PKS_AT - PKS_KR - ACP - PKS_KS(Modular-KS) - PKS_AT - PKS_KR - PKS_PP - PKS_Docking_Cterm
BCK51639.1 (282 aa, + strand): putative phosphoesterase
BCK51640.1 (7523 aa, + strand): modular polyketide synthase. predicted role: biosynthetic; domain order PKS_Docking_Nterm - PKS_KS(Modular-KS) - PKS_AT - PKS_DH - PKS_ER - PKS_KR - ACP - PKS_KS(Modular-KS) - PKS_AT - PKS_DH - PKS_ER - PKS_KR - ACP - PKS_KS(Modular-KS) - PKS_AT - PKS_DH - PKS_KR - ACP - PKS_KS(Modular-KS) - PKS_AT - PKS_KR - PKS_PP - PKS_Docking_Cterm
BCK51641.1 (9939 aa, + strand): modular polyketide synthase. predicted role: biosynthetic; domain order PKS_KS(Modular-KS) - PKS_AT - PKS_KR - PKS_PP - PKS_KS(Modular-KS) - PKS_AT - PKS_DH - PKS_KR - PKS_PP - PKS_KS(Modular-KS) - PKS_AT - PKS_DH - PKS_KR - PKS_PP - PKS_KS(Modular-KS) - PKS_AT - PKS_DH - PKS_KR - ACP - PKS_KS(Modular-KS) - PKS_AT - PKS_KR - PKS_PP - PKS_KS(Modular-KS) - PKS_AT - PKS_KR - PKS_PP - PKS_Docking_Cterm
BCK51642.1 (3343 aa, + strand): modular polyketide synthase. predicted role: biosynthetic; domain order PKS_Docking_Nterm - PKS_KS(Modular-KS) - PKS_AT - PKS_KR - PKS_PP - PKS_KS(Modular-KS) - PKS_DH - PKS_KR - ACP - PKS_Docking_Cterm
BCK51643.1 (4881 aa, + strand): modular polyketide synthase. predicted role: biosynthetic; domain order PKS_Docking_Nterm - PKS_KS(Modular-KS) - PKS_AT - PKS_DH - PKS_KR - ACP - PKS_KS(Modular-KS) - PKS_AT - PKS_KR - PKS_PP - PKS_KS(Modular-KS) - PKS_AT - PKS_KR - ACP - PKS_Docking_Cterm
BCK51644.1 (3728 aa, + strand): modular polyketide synthase. predicted role: biosynthetic; domain order PKS_Docking_Nterm - PKS_KS(Modular-KS) - PKS_AT - PKS_KR - ACP - PKS_KS(Modular-KS) - PKS_AT - PKS_DH - PKS_ER - PKS_KR - ACP - PKS_Docking_Cterm
BCK51645.1 (4710 aa, + strand): modular polyketide synthase. predicted role: biosynthetic; domain order PKS_Docking_Nterm - PKS_KS(Modular-KS) - PKS_AT - PKS_KR - ACP - PKS_KS(Modular-KS) - PKS_AT - PKS_KR - PKS_PP - PKS_KS(Modular-KS) - PKS_AT - PKS_KR - ACP - PKS_Docking_Cterm
BCK51646.1 (3647 aa, + strand): modular polyketide synthase. predicted role: biosynthetic; domain order PKS_Docking_Nterm - PKS_KS(Modular-KS) - PKS_AT - PKS_DH - PKS_KR - PKS_PP - PKS_KS(Modular-KS) - PKS_AT - PKS_DH - PKS_KR - ACP - PKS_Docking_Cterm
BCK51647.1 (1664 aa, + strand): modular polyketide synthase. predicted role: biosynthetic; domain order PKS_Docking_Nterm - PKS_KS(Modular-KS) - PKS_AT - PKS_KR - PKS_PP - PKS_Docking_Cterm
BCK51648.1 (3165 aa, + strand): modular polyketide synthase. predicted role: biosynthetic; domain order PKS_Docking_Nterm - PKS_KS(Modular-KS) - PKS_AT - PKS_KR - ACP - PKS_KS(Modular-KS) - PKS_AT - PKS_KR - PKS_PP - PKS_Docking_Cterm
BCK51649.1 (1819 aa, + strand): modular polyketide synthase. predicted role: biosynthetic; domain order PKS_KS(Modular-KS) - PKS_AT - PKS_KR - ACP - Thioesterase
BCK51650.1 (350 aa, + strand): putative ABC transporter. predicted role: transport
BCK51651.1 (259 aa, + strand): putative ABC transporter. predicted role: transport
BCK51652.1 (940 aa, - strand): LuxR-family transcriptional regulator. predicted role: regulatory
BCK51653.1 (952 aa, - strand): putative LuxR-family transcriptional regulator. predicted role: regulatory
BCK51654.1 (104 aa, - strand): hypothetical protein
BCK51655.1 (457 aa, + strand): Adenylate-forming enzyme. predicted role: biosynthetic, additional; domain order AMP-binding
BCK51656.1 (145 aa, - strand): DNA-binding protein. predicted role: regulatory
BCK51657.1 (229 aa, + strand): putative phosphopantetheinyl transferase. predicted role: biosynthetic, additional; domain order ACPS
BCK51658.1 (470 aa, - strand): putative acyl-CoA synthetase. predicted role: biosynthetic, additional; domain order AMP-binding
BCK51659.1 (221 aa, + strand): hypothetical protein. predicted role: biosynthetic, additional
BCK51660.1 (313 aa, + strand): putative ABC transporter ATP-binding protein. predicted role: transport
BCK51661.1 (245 aa, + strand): putative ABC transporter permease protein. predicted role: transport
BCK51662.1 (80 aa, + strand): hypothetical protein
BCK51663.1 (126 aa, + strand): hypothetical protein
BCK51664.1 (109 aa, - strand): hypothetical protein
BCK51665.1 (187 aa, + strand): putative bifunctional deaminase-reductase-like protein
BCK51666.1 (743 aa, + strand): hypothetical protein
BCK51667.1 (354 aa, + strand): UDP-N-acetylglucosamine--LPS N-acetylglucosamine transferase. predicted role: biosynthetic, additional; domains Glyco_tran_28_C
BCK51668.1 (303 aa, + strand): hypothetical protein
BCK51669.1 (61 aa, + strand): hypothetical protein
BCK51670.1 (179 aa, + strand): phosphatase PAP2 family protein
BCK51671.1 (83 aa, - strand): transcriptional regulator
BCK51672.1 (129 aa, + strand): hypothetical protein
BCK51673.1 (545 aa, - strand): hypothetical protein
BCK51674.1 (124 aa, + strand): ureA
BCK51675.1 (126 aa, + strand): ureB

References: PMID 30543302, doi:10.7164/antibiotics.46.1557